Caption: Chemical factors influence the cellular response to mechanical factors and vice versa. MMP and matrix secretion modulates the stiffness and pore size of the surrounding matrix, while GFR activation influences integrin expression and activation. MMP-mediated matrix degradation releases chemical signals, while integrin activation and clustering can alter GFR expression and activation. GFRs and integrins can form macromolecular complexes, and elements of the intracellular signaling pathway are shared. Interstitial flow induces mechanical signals through fluid shear and pressure stresses, while simultaneously inducing chemical signals through convection of autocrine and paracrine signaling factors.
Paper: Tumor cell migration in complex microenvironments. William J. Polacheck, et al. Cell Mol Life Sci. ;70(8):1335-1356. PMC3557537, Figure 4
Pathway figure: Chemical factors influence the cellular response to mechanical factors and vice versa
